Deleted p16(INK4a) to p16-cell cycle G1/S
KEGG network element N00071, Homo sapiens
Type: Variant

## Definition
CDKN2A* // (CCND+CDK4/6) -> RB1 // E2F

## Steps
1) CDKN2A* has lost its interaction with (CCND+CDK4/6) ((CCND1, CCND2, CCND3)+(CDK4, CDK6)).
2) (CCND+CDK4/6) acts upstream of RB1.
3) RB1 has lost its interaction with E2F (E2F1, E2F2, E2F3).

## Variants
- 1029v1 (CDKN2A*)  CDKN2A deletion

## Genes
- CDKN2A; cyclin dependent kinase inhibitor 2A (GeneID 1029)
- CCND1; cyclin D1 (GeneID 595)
- CCND2; cyclin D2 (GeneID 894)
- CCND3; cyclin D3 (GeneID 896)
- CDK4; cyclin dependent kinase 4 (GeneID 1019)
- CDK6; cyclin dependent kinase 6 (GeneID 1021)
- RB1; RB transcriptional corepressor 1 (GeneID 5925)
- E2F1; E2F transcription factor 1 (GeneID 1869)
- E2F2; E2F transcription factor 2 (GeneID 1870)
- E2F3; E2F transcription factor 3 (GeneID 1871)

## Network maps
- Pancreatic cancer (nt06262)
- Hepatocellular carcinoma (nt06263)
- Bladder cancer (nt06265)
- Melanoma (nt06268)
- Glioma (nt06273)
- Cell cycle (cancer) (nt06230)

## Pathways
- Pancreatic cancer (hsa05212)
- Hepatocellular carcinoma (hsa05225)
- Glioma (hsa05214)
- Melanoma (hsa05218)
- Bladder cancer (hsa05219)

## Diseases
- Pancreatic cancer (H00019)
- Hepatocellular carcinoma (H00048)
- Glioma (H00042)
- Melanoma (H00038)
- Bladder cancer (H00022)

## References
- Schmid RM. Genetic basis of pancreatic cancer. Best Pract Res Clin Gastroenterol 16:421-33 (2002) doi:10.1053/bega.2002.0316
- Bansal K et al. Molecular biology of human gliomas. Technol Cancer Res Treat 5:185-94 (2006) doi:10.1177/153303460600500302
- Miller AJ and Mihm MC Jr. Melanoma. N Engl J Med 355:51-65 (2006) doi:10.1056/NEJMra052166
- Wolff EM et al. Mechanisms of Disease: genetic and epigenetic alterations that drive bladder cancer. Nat Clin Pract Urol 2:502-10 (2005) doi:10.1038/ncpuro0318
- Lee JS. The mutational landscape of hepatocellular carcinoma. Clin Mol Hepatol 21:220-9 (2015) doi:10.3350/cmh.2015.21.3.220
- Kudo M. Signaling pathway and molecular-targeted therapy for hepatocellular carcinoma. Dig Dis 29:289-302 (2011) doi:10.1159/000327562
